# SMb21598 regulon

Organism: Rhizobium leguminosarum bv. viciae 3841
Source: RegPrecise 3
Regulator type: Transcription factor
Size: 7 genes in 2 operons
Method: comparative genomics reconstruction; positions are relative to the first gene's start codon

Regulated operons:
Operon SMb21598
  Site: CTCCGTAAACGTTTACGACT at -171 (score 6.7)
  SMb21598 (pRL90240): Transcriptional regulator for sugar utilization, LacI family
Operon COG0673-COG1082-SMb21595-SMb21594-SMb21593-SMb21592
  Site: AGTCGTAAACGTTTACGGAG at -64 (score 6.4)
  COG0673 (pRL90239): Predicted dehydrogenases and related proteins
  COG1082 (pRL90238): Sugar phosphate isomerases/epimerases
  SMb21595 (pRL90237): Sugar ABC transporter, periplasmic sugar-binding protein
  SMb21594 (pRL90235): Sugar ABC transporter, membrane spanning protein
  SMb21593 (pRL90234): Sugar ABC transporter, inner membrane protein
  SMb21592 (pRL90233): Sugar ABC transporter, ATP-binding protein

Biological process: Sugar utilization
Regulator family: LacI
Regulator locus tag: pRL90240
Regulog: SMb21598 - Rhizobiales
